Equation: N-terminal N-formyl-L-methionyl-[peptide] + H2O = N-terminal L-methionyl-[peptide] + formate
Left side:
- N-terminal N-formyl-L-methionyl-[peptide]: GENERIC:10639; reactive part N-formyl-L-methionine residue (CHEBI:49298)
- H2O [water]: CHEBI:15377; formula H2O, charge 0; SMILES O
Right side:
- N-terminal L-methionyl-[peptide]: GENERIC:10640; reactive part N-terminal L-methionine residue (CHEBI:64731)
- formate: CHEBI:15740; formula CHO2, charge -1; SMILES O=C[O-]
Reaction SMILES (left to right): *C(=O)[C@H](CCSC)NC([H])=O.[H]O[H]>>*C(=O)[C@@H]([NH3+])CCSC.[H]C(=O)[O-]
Status: approved, chemically balanced.

Enzymes curated in Swiss-Prot (472 proteins, 436 organisms):
- Arabidopsis thaliana (Mouse-ear cress): PDF1B (Q9FUZ2; physiological direction left-to-right; experimental; PMID:11553738, PMID:18412546); PDF1A (Q9FV53; physiological direction left-to-right; experimental; PMID:11553738, PMID:11733990, PMID:16192279)
- Escherichia coli (strain K12): def (P0A6K3; physiological direction right-to-left; experimental; PMID:7896716)
- Homo sapiens (Human): PDF (Q9HBH1; experimental; PMID:14532271, PMID:15489958, PMID:19236878)
- Acetivibrio thermocellus (strain ATCC 27405 / DSM 1237 / JCM 9322 / NBRC 103400 / NCIMB 10682 / NRRL B-4536 / VPI 7372) (Clostridium thermocellum): def (A3DCX4; by sequence model)
- Acidobacterium capsulatum (strain ATCC 51196 / DSM 11244 / BCRC 80197 / JCM 7670 / NBRC 15755 / NCIMB 13165 / 161): def (C1F541; by sequence model)
- Acidothermus cellulolyticus (strain ATCC 43068 / DSM 8971 / 11B): def (A0LUE1; by sequence model)
- Acinetobacter baumannii (strain SDF): def (B0VNL8; by sequence model)
- Actinobacillus pleuropneumoniae serotype 7 (strain AP76): def (B3GYT7; by sequence model)
- Aeromonas salmonicida (strain A449): def (A4ST57; by sequence model)
- Afipia carboxidovorans (strain ATCC 49405 / DSM 1227 / KCTC 32145 / OM5) (Oligotropha carboxidovorans): def (B6JJP8; by sequence model)
- Agathobacter rectalis (strain ATCC 33656 / DSM 3377 / JCM 17463 / KCTC 5835 / VPI 0990) (Eubacterium rectale): def (C4ZEV9; by sequence model)
- Agrobacterium fabrum (strain C58 / ATCC 33970) (Agrobacterium tumefaciens (strain C58)): def (Q8UID1; by sequence model)
- Alcanivorax borkumensis (strain ATCC 700651 / DSM 11573 / NCIMB 13689 / SK2): def (Q0VTE1; by sequence model)
- Aliivibrio fischeri (strain ATCC 700601 / ES114) (Vibrio fischeri): def (Q5E1Q8; by sequence model)
- Aliivibrio fischeri (strain MJ11) (Vibrio fischeri): def (B5FCW6; by sequence model)
- Aliivibrio salmonicida (strain LFI1238) (Vibrio salmonicida (strain LFI1238)): def (B6EP21; by sequence model)
- Alkalilimnicola ehrlichii (strain ATCC BAA-1101 / DSM 17681 / MLHE-1): def (Q0A5B9; by sequence model)
- Alkaliphilus metalliredigens (strain QYMF): def (A6TRW8; by sequence model)
- Alteromonas mediterranea (strain DSM 17117 / CIP 110805 / LMG 28347 / Deep ecotype): def (B4S291; by sequence model)
- Amoebophilus asiaticus (strain 5a2): def (B3ETT4; by sequence model)
- Aquifex aeolicus (strain VF5): def (O66847; by sequence model)
- Azotobacter vinelandii (strain DJ / ATCC BAA-1303): def (C1DFV8; by sequence model)
- Bacillus anthracis: def2 (Q81MQ9; by sequence model); def1 (Q81WH1; by sequence model)
- Bacillus cereus (strain ATCC 14579 / DSM 31 / CCUG 7414 / JCM 2152 / NBRC 15305 / NCIMB 9373 / NCTC 2599 / NRRL B-3711): def2 (Q819K2; by sequence model); def1 (Q819U0; by sequence model)
- Bacillus subtilis (strain 168): defA (P94462; by sequence model); defB (Q45495; by sequence model)
- Bacteroides fragilis (strain ATCC 25285 / DSM 2151 / CCUG 4856 / JCM 11019 / LMG 10263 / NCTC 9343 / Onslow / VPI 2553 / EN-2): def (Q5LEQ9; by sequence model)
- Bacteroides fragilis (strain YCH46): def (Q64VP5; by sequence model)
- Bacteroides thetaiotaomicron (strain ATCC 29148 / DSM 2079 / JCM 5827 / CCUG 10774 / NCTC 10582 / VPI-5482 / E50): def (Q8AAP4; by sequence model)
- Bartonella bacilliformis (strain ATCC 35685 / KC583 / Herrer 020/F12,63): def (A1UUB4; by sequence model)
- Bartonella henselae (strain ATCC 49882 / DSM 28221 / CCUG 30454 / Houston 1) (Rochalimaea henselae): def (Q6G5F0; by sequence model)
- Bartonella quintana (strain Toulouse) (Rochalimaea quintana): def (Q6G1G6; by sequence model)
- Bartonella tribocorum (strain DSM 28219 / CCUG 45778 / CIP 105476 / IBS 506): def (A9ILK4; by sequence model)
- Baumannia cicadellinicola subsp. Homalodisca coagulata: def (Q1LT56; by sequence model)
- Bifidobacterium adolescentis (strain ATCC 15703 / DSM 20083 / NCTC 11814 / E194a): def (A1A2Z1; by sequence model)
- Bifidobacterium longum (strain NCC 2705): def2 (Q8G487; by sequence model); def1 (Q8G534; by sequence model)
- Blochmanniella floridana: def (Q7VQC0; by sequence model)
- Blochmanniella pennsylvanica (strain BPEN): def (Q493I1; by sequence model)
- Bordetella bronchiseptica (strain ATCC BAA-588 / NCTC 13252 / RB50) (Alcaligenes bronchisepticus): def2 (Q7WG25; by sequence model); def1 (Q7WQS9; by sequence model)
- Bordetella parapertussis (strain 12822 / ATCC BAA-587 / NCTC 13253): def1 (Q7W1V3; by sequence model); def2 (Q7W4K0; by sequence model)
- Bordetella pertussis (strain Tohama I / ATCC BAA-589 / NCTC 13251): def2 (Q7VS88; by sequence model); def1 (Q7W0Q0; by sequence model)
- Borreliella burgdorferi (strain ATCC 35210 / DSM 4680 / CIP 102532 / B31) (Borrelia burgdorferi): def (O51092; by sequence model)
- Brachyspira hyodysenteriae (strain ATCC 49526 / WA1): def (C0QZQ2; by sequence model)
- Bradyrhizobium diazoefficiens (strain JCM 10833 / BCRC 13528 / IAM 13628 / NBRC 14792 / USDA 110): def (Q89BN9; by sequence model)
- Bradyrhizobium sp. (strain BTAi1 / ATCC BAA-1182): def (A5ESQ7; by sequence model)
- Bradyrhizobium sp. (strain ORS 278): def (A4YLB9; by sequence model)
- Brucella melitensis biotype 1 (strain ATCC 23456 / CCUG 17765 / NCTC 10094 / 16M): def (P63913; by sequence model)
- Brucella suis biovar 1 (strain 1330): def (P63914; by sequence model)
- Buchnera aphidicola subsp. Acyrthosiphon pisum (strain 5A): def (B8D9R9; by sequence model)
- Buchnera aphidicola subsp. Acyrthosiphon pisum (strain APS) (Acyrthosiphon pisum symbiotic bacterium): def (P57563; by sequence model)
- Buchnera aphidicola subsp. Acyrthosiphon pisum (strain Tuc7): def (B8D821; by sequence model)
- Buchnera aphidicola subsp. Baizongia pistaciae (strain Bp): def (P59493; by sequence model)
- Buchnera aphidicola subsp. Cinara cedri (strain Cc): def (Q057D2; by sequence model)
- Buchnera aphidicola subsp. Schizaphis graminum (strain Sg): def (Q8K975; by sequence model)
- Burkholderia multivorans (strain ATCC 17616 / 249): def1 (A0A0H3KB98; by sequence model)
- Caldanaerobacter subterraneus subsp. tengcongensis (strain DSM 15242 / JCM 11007 / NBRC 100824 / MB4) (Thermoanaerobacter tengcongensis): def (Q8R9T0; by sequence model)
- Caldicellulosiruptor bescii (strain ATCC BAA-1888 / DSM 6725 / KCTC 15123 / Z-1320) (Anaerocellum thermophilum): def (B9MR36; by sequence model)
- Campylobacter jejuni subsp. jejuni serotype O:2 (strain ATCC 700819 / NCTC 11168): def (Q9PIT8; by sequence model)
- Carboxydothermus hydrogenoformans (strain ATCC BAA-161 / DSM 6008 / Z-2901): def (Q3AC18; by sequence model)
- Caulobacter sp. (strain K31): def (B0T1S9; by sequence model)
- Caulobacter vibrioides (strain ATCC 19089 / CIP 103742 / CB 15) (Caulobacter crescentus): def (Q9ABF5; by sequence model)
- Caulobacter vibrioides (strain NA1000 / CB15N) (Caulobacter crescentus): def (B8GYE3; by sequence model)
- Cellvibrio japonicus (strain Ueda107) (Pseudomonas fluorescens subsp. cellulosa): def (B3PGY7; by sequence model)
- Chelativorans sp. (strain BNC1): def (Q11LC7; by sequence model)
- Chlamydia abortus (strain DSM 27085 / S26/3) (Chlamydophila abortus): def (Q5L6G8; by sequence model)
- Chlamydia caviae (strain ATCC VR-813 / DSM 19441 / 03DC25 / GPIC) (Chlamydophila caviae): def (Q823U4; by sequence model)
- Chlamydia felis (strain Fe/C-56) (Chlamydophila felis): def (Q253S4; by sequence model)
- Chlamydia muridarum (strain MoPn / Nigg): def (Q9PK41; by sequence model)
- Chlamydia pneumoniae (Chlamydophila pneumoniae): def (Q9Z6J2; by sequence model)
- Chlamydia trachomatis serovar A (strain ATCC VR-571B / DSM 19440 / HAR-13): def (Q3KM05; by sequence model)
- Chlamydia trachomatis serovar D (strain ATCC VR-885 / DSM 19411 / UW-3/Cx): def (O84357; by sequence model)
- Chlamydia trachomatis serovar L2 (strain ATCC VR-902B / DSM 19102 / 434/Bu): def (B0B7S2; by sequence model)
- Chlamydia trachomatis serovar L2b (strain UCH-1/proctitis): def (B0BBY7; by sequence model)
- Chlorobaculum parvum (strain DSM 263 / NCIMB 8327) (Chlorobium vibrioforme subsp. thiosulfatophilum): def (B3QPU5; by sequence model)
- Chlorobaculum tepidum (strain ATCC 49652 / DSM 12025 / NBRC 103806 / TLS) (Chlorobium tepidum): def (Q8KCG7; by sequence model)
- Chlorobium limicola (strain DSM 245 / NBRC 103803 / 6330): def (B3EE19; by sequence model)
- Chlorobium luteolum (strain DSM 273 / BCRC 81028 / 2530) (Pelodictyon luteolum): def (Q3B2U9; by sequence model)
- Chlorobium phaeobacteroides (strain BS1): def (B3EPG5; by sequence model)
- Chlorobium phaeobacteroides (strain DSM 266 / SMG 266 / 2430): def (A1BHK0; by sequence model)
- Chlorobium phaeovibrioides (strain DSM 265 / 1930) (Prosthecochloris vibrioformis (strain DSM 265)): def (A4SFP2; by sequence model)
- Chloroflexus aggregans (strain MD-66 / DSM 9485): def (B8G5R5; by sequence model)
- Chloroflexus aurantiacus (strain ATCC 29364 / DSM 637 / Y-400-fl): def (B9LBS4; by sequence model)
- Chloroflexus aurantiacus (strain ATCC 29366 / DSM 635 / J-10-fl): def (A9WHG7; by sequence model)
- Christiangramia forsetii (strain DSM 17595 / CGMCC 1.15422 / KT0803) (Gramella forsetii): def (A0M3P3; by sequence model)
- Chromobacterium violaceum (strain ATCC 12472 / DSM 30191 / JCM 1249 / CCUG 213 / NBRC 12614 / NCIMB 9131 / NCTC 9757 / MK): def (Q7NQ75; by sequence model)
- Chromohalobacter israelensis (strain ATCC BAA-138 / DSM 3043 / CIP 106854 / NCIMB 13768 / 1H11) (Chromohalobacter salexigens): def (Q1QTJ5; by sequence model)
- Citrobacter koseri (strain ATCC BAA-895 / CDC 4225-83 / SGSC4696): def (A8AQI1; by sequence model)
- Clostridium acetobutylicum (strain ATCC 824 / DSM 792 / JCM 1419 / IAM 19013 / LMG 5710 / NBRC 13948 / NRRL B-527 / VKM B-1787 / 2291 / W): def1 (O05100; by sequence model); def2 (Q97G95; by sequence model)
- Clostridium beijerinckii (strain ATCC 51743 / NCIMB 8052) (Clostridium acetobutylicum): def (O08450; by sequence model)
- Clostridium botulinum (strain Alaska E43 / Type E3): def (B2V4B1; by sequence model)
- Clostridium perfringens (strain 13 / Type A): def1 (Q8XJL2; by sequence model); def2 (Q8XJX0; by sequence model)
- Clostridium tetani (strain Massachusetts / E88): def (Q895Q2; by sequence model)
- Corynebacterium efficiens (strain DSM 44549 / YS-314 / AJ 12310 / JCM 11189 / NBRC 100395): def2 (Q8FMD0; by sequence model); def1 (Q8FT51; by sequence model)
- Corynebacterium glutamicum (strain ATCC 13032 / DSM 20300 / JCM 1318 / BCRC 11384 / CCUG 27702 / LMG 3730 / NBRC 12168 / NCIMB 10025 / NRRL B-2784 / 534): def2 (Q8NM41; by sequence model); def1 (Q8NQ46; by sequence model)
- Coxiella burnetii (strain RSA 493 / Nine Mile phase I): def2 (Q83AK6; by sequence model); def1 (Q83CV9; by sequence model)
- Cronobacter sakazakii (strain ATCC BAA-894) (Enterobacter sakazakii): def (A7MPE9; by sequence model)
- Cytophaga hutchinsonii (strain ATCC 33406 / DSM 1761 / CIP 103989 / NBRC 15051 / NCIMB 9469 / D465): def (Q11X86; by sequence model)
- Dehalococcoides mccartyi (strain ATCC BAA-2100 / JCM 16839 / KCTC 5957 / BAV1): def (A5FRA7; by sequence model)
- Dehalococcoides mccartyi (strain ATCC BAA-2266 / KCTC 15142 / 195) (Dehalococcoides ethenogenes (strain 195)): def (Q3Z8F6; by sequence model)
- Dehalococcoides mccartyi (strain CBDB1): def (Q3ZXA9; by sequence model)
- Deinococcus radiodurans (strain ATCC 13939 / DSM 20539 / JCM 16871 / CCUG 27074 / LMG 4051 / NBRC 15346 / NCIMB 9279 / VKM B-1422 / R1): def (Q9RRQ4; by sequence model)
- Desulfatibacillum aliphaticivorans: def (B8FHH0; by sequence model)
- Desulfitobacterium hafniense (strain DSM 10664 / DCB-2): def (B8FS81; by sequence model)
- Desulfitobacterium hafniense (strain Y51): def (Q24U09; by sequence model)
- Desulforapulum autotrophicum (strain ATCC 43914 / DSM 3382 / VKM B-1955 / HRM2) (Desulfobacterium autotrophicum): def (C0QI55; by sequence model)
- Desulforudis audaxviator (strain MP104C): def (B1I504; by sequence model)
- Desulfosudis oleivorans (strain DSM 6200 / JCM 39069 / Hxd3) (Desulfococcus oleovorans): def (A8ZUK5; by sequence model)
- Desulfotalea psychrophila (strain LSv54 / DSM 12343): def (Q6AQ98; by sequence model)
- Dichelobacter nodosus (strain VCS1703A): def (A5EWL8; by sequence model)
- Dictyoglomus thermophilum (strain ATCC 35947 / DSM 3960 / H-6-12): def (B5YF46; by sequence model)
- Dictyoglomus turgidum (strain DSM 6724 / Z-1310): def (B8E0X7; by sequence model)
- Ectopseudomonas mendocina (strain ymp) (Pseudomonas mendocina): def (A4XNB3; by sequence model)
- Edwardsiella ictaluri (strain 93-146): def (C5BF17; by sequence model)
- Ehrlichia sennetsu (strain ATCC VR-367 / Miyayama) (Neorickettsia sennetsu): def (Q2GE16; by sequence model)
- Elusimicrobium minutum (strain Pei191): def (B2KD65; by sequence model)
- Endomicrobium trichonymphae: def (B1GZ10; by sequence model)
- Enterobacter sp. (strain 638): def (A4WF95; by sequence model)
- Enterococcus faecalis (strain ATCC 700802 / V583): def (Q82ZJ0; by sequence model)
- Erwinia tasmaniensis (strain DSM 17950 / CFBP 7177 / CIP 109463 / NCPPB 4357 / Et1/99): def (B2VK93; by sequence model)
- Erythrobacter litoralis (strain HTCC2594): def (Q2NCT3; by sequence model)
- Escherichia coli (strain 55989 / EAEC): def (B7LHY3; by sequence model)
- Escherichia coli (strain ATCC 8739 / DSM 1576 / NBRC 3972 / NCIMB 8545 / WDCM 00012 / Crooks): def (B1IQ13; by sequence model)
- Escherichia coli (strain K12 / DH10B): def (B1X6D9; by sequence model)
- Escherichia coli (strain K12 / MC4100 / BW2952): def (C4ZUE1; by sequence model)
- Escherichia coli (strain SE11): def (B6I200; by sequence model)
- Escherichia coli (strain SMS-3-5 / SECEC): def (B1LGP3; by sequence model)
- Escherichia coli (strain UTI89 / UPEC): def (Q1R646; by sequence model)
- Escherichia coli O127:H6 (strain E2348/69 / EPEC): def (B7UK10; by sequence model)
- Escherichia coli O157:H7: def (P0A6K5; by sequence model)
- Escherichia coli O157:H7 (strain EC4115 / EHEC): def (B5YT06; by sequence model)
- Escherichia coli O17:K52:H18 (strain UMN026 / ExPEC): def (B7NDQ8; by sequence model)
- Escherichia coli O1:K1 / APEC: def (A1AGH8; by sequence model)
- Escherichia coli O45:K1 (strain S88 / ExPEC): def (B7MCQ2; by sequence model)
- Escherichia coli O6:H1 (strain CFT073 / ATCC 700928 / UPEC): def (P0A6K4; by sequence model)
- Escherichia coli O6:K15:H31 (strain 536 / UPEC): def (Q0TCH5; by sequence model)
- Escherichia coli O7:K1 (strain IAI39 / ExPEC): def (B7NLK6; by sequence model)
- Escherichia coli O8 (strain IAI1): def (B7M0Z2; by sequence model)
- Escherichia coli O81 (strain ED1a): def (B7N171; by sequence model)
- Escherichia coli O9:H4 (strain HS): def (A8A591; by sequence model)
- Escherichia fergusonii (strain ATCC 35469 / DSM 13698 / CCUG 18766 / IAM 14443 / JCM 21226 / LMG 7866 / NBRC 102419 / NCTC 12128 / CDC 0568-73): def (B7LRQ3; by sequence model)
- Finegoldia magna (strain ATCC 29328 / DSM 20472 / WAL 2508) (Peptostreptococcus magnus): def (B0S139; by sequence model)
- Flavobacterium johnsoniae (strain ATCC 17061 / DSM 2064 / JCM 8514 / BCRC 14874 / CCUG 350202 / NBRC 14942 / NCIMB 11054 / UW101) (Cytophaga johnsonae): def (A5FGV5; by sequence model)
- Flavobacterium psychrophilum (strain ATCC 49511 / DSM 21280 / CIP 103535 / JIP02/86): def (A6H0E7; by sequence model)
- Fusobacterium nucleatum subsp. nucleatum (strain ATCC 25586 / DSM 15643 / BCRC 10681 / CIP 101130 / JCM 8532 / KCTC 2640 / LMG 13131 / VPI 4355): def (Q8REF0; by sequence model)
- Geobacillus stearothermophilus (Bacillus stearothermophilus): def2 (O31410; by sequence model)
- Glaesserella parasuis serovar 5 (strain SH0165) (Haemophilus parasuis): def (B8F726; by sequence model)
- Gloeobacter violaceus (strain ATCC 29082 / PCC 7421): def2 (Q7NIF5; by sequence model); def1 (Q7NJV3; by sequence model)
- Haemophilus ducreyi (strain 35000HP / ATCC 700724): def (Q7VKK9; by sequence model)
- Haemophilus influenzae (strain 86-028NP): def (Q4QMV6; by sequence model)
- Haemophilus influenzae (strain ATCC 51907 / DSM 11121 / KW20 / Rd): def (P44786; by sequence model)
- Haemophilus influenzae (strain PittEE): def (A5UEB4; by sequence model)
- Haemophilus influenzae (strain PittGG): def (A5UH92; by sequence model)
- Hahella chejuensis (strain KCTC 2396): def (Q2SQX1; by sequence model)
- Halalkalibacterium halodurans (strain ATCC BAA-125 / DSM 18197 / FERM 7344 / JCM 9153 / C-125) (Bacillus halodurans): def (Q9K9I9; by sequence model)
- Halothermothrix orenii (strain H 168 / OCM 544 / DSM 9562): def (B8CWS6; by sequence model)
- Hamiltonella defensa subsp. Acyrthosiphon pisum (strain 5AT): def (C4K6Y0; by sequence model)
- Helicobacter acinonychis (strain Sheeba): def (Q17XD4; by sequence model)
- Helicobacter hepaticus (strain ATCC 51449 / 3B1): def (Q7VIN5; by sequence model)
- Helicobacter pylori (strain ATCC 700392 / 26695) (Campylobacter pylori): def (P56419; by sequence model)
- Helicobacter pylori (strain DSM 105292 / G27): def (B5Z7F5; by sequence model)
- Helicobacter pylori (strain HPAG1): def (Q1CT77; by sequence model)
- Helicobacter pylori (strain J99 / ATCC 700824) (Campylobacter pylori J99): def (Q9ZL51; by sequence model)
- Helicobacter pylori (strain P12): def (B6JM24; by sequence model)
- Helicobacter pylori (strain Shi470): def (B2UT38; by sequence model)
- Heliobacterium modesticaldum (strain ATCC 51547 / Ice1): def (B0TGS8; by sequence model)
- Histophilus somni (strain 129Pt) (Haemophilus somnus): def (Q0I181; by sequence model)
- Histophilus somni (strain 2336) (Haemophilus somnus): def (B0UWZ5; by sequence model)
- Hydrogenovibrio crunogenus (strain DSM 25203 / XCL-2) (Thiomicrospira crunogena): def (Q31J84; by sequence model)
- Hyphomonas neptunium (strain ATCC 15444): def (Q0C4V1; by sequence model)
- Idiomarina loihiensis (strain ATCC BAA-735 / DSM 15497 / L2-TR): def (Q5QXI5; by sequence model)
- Karelsulcia muelleri (strain GWSS) (Sulcia muelleri): def (A8Z5V9; by sequence model)
- Klebsiella pneumoniae subsp. pneumoniae (strain ATCC 700721 / MGH 78578): def (A6TEU0; by sequence model)
- Klebsiella variicola (strain 342) (Klebsiella pneumoniae): def (B5XNC4; by sequence model)
- Lachnoclostridium phytofermentans (strain ATCC 700394 / DSM 18823 / ISDg) (Clostridium phytofermentans): def (A9KM99; by sequence model)
- Lacticaseibacillus casei (strain BL23) (Lactobacillus casei): def (B3WE13; by sequence model)
- Lacticaseibacillus paracasei (strain ATCC 334 / BCRC 17002 / CCUG 31169 / CIP 107868 / KCTC 3260 / NRRL B-441) (Lactobacillus paracasei): def (Q039N7; by sequence model)
- Lactiplantibacillus plantarum (strain ATCC BAA-793 / NCIMB 8826 / WCFS1) (Lactobacillus plantarum): def (Q88VB2; by sequence model)
- Lactobacillus delbrueckii subsp. bulgaricus (strain ATCC 11842 / DSM 20081 / BCRC 10696 / JCM 1002 / NBRC 13953 / NCIMB 11778 / NCTC 12712 / WDCM 00102 / Lb 14): def (Q1GAR4; by sequence model)
- Lactobacillus delbrueckii subsp. bulgaricus (strain ATCC BAA-365 / Lb-18): def (Q04B51; by sequence model)
- Lactobacillus gasseri (strain ATCC 33323 / DSM 20243 / BCRC 14619 / CIP 102991 / JCM 1131 / KCTC 3163 / NCIMB 11718 / NCTC 13722 / AM63): def (Q042S1; by sequence model)
- Lactobacillus helveticus (strain DPC 4571): def (A8YUR0; by sequence model)
- Lactobacillus johnsonii (strain CNCM I-12250 / La1 / NCC 533): def (Q74JW2; by sequence model)
- Lactococcus lactis subsp. lactis (strain IL1403) (Streptococcus lactis): def (Q48661; by sequence model)
- Latilactobacillus sakei subsp. sakei (strain 23K) (Lactobacillus sakei subsp. sakei): def (Q38WP3; by sequence model)
- Leptospira biflexa serovar Patoc (strain Patoc 1 / ATCC 23582 / Paris): def (B0SQM2; by sequence model)
- Leptospira biflexa serovar Patoc (strain Patoc 1 / Ames): def (B0SHH1; by sequence model)
- Leptospira borgpetersenii serovar Hardjo-bovis (strain JB197): def (Q04RW4; by sequence model)
- Leptospira borgpetersenii serovar Hardjo-bovis (strain L550): def (Q051Q7; by sequence model)
- Leptospira interrogans serogroup Icterohaemorrhagiae serovar Lai (strain 56601): def (Q93LE9; by sequence model)
- Leptospira interrogans serogroup Icterohaemorrhagiae serovar copenhageni (strain Fiocruz L1-130): def (Q72S74; by sequence model)
- Levilactobacillus brevis (strain ATCC 367 / BCRC 12310 / CIP 105137 / JCM 1170 / LMG 11437 / NCIMB 947 / NCTC 947) (Lactobacillus brevis): def (Q03QL3; by sequence model)
- Ligilactobacillus salivarius (strain UCC118) (Lactobacillus salivarius): def (Q1WU76; by sequence model)
- Limosilactobacillus fermentum (strain NBRC 3956 / LMG 18251) (Lactobacillus fermentum): def (B2GBA3; by sequence model)
- Limosilactobacillus reuteri (strain DSM 20016) (Lactobacillus reuteri): def (A5VJ71; by sequence model)
- Limosilactobacillus reuteri subsp. reuteri (strain JCM 1112) (Lactobacillus reuteri): def (B2G6P1; by sequence model)
- Listeria innocua serovar 6a (strain ATCC BAA-680 / CLIP 11262): def (Q92CX8; by sequence model)
- Listeria monocytogenes serotype 4a (strain HCC23): def (B8DCF7; by sequence model)
- Listeria monocytogenes serotype 4b (strain CLIP80459): def (C1L1X2; by sequence model)
- Listeria monocytogenes serotype 4b (strain F2365): def (Q721B5; by sequence model)
- Listeria monocytogenes serovar 1/2a (strain ATCC BAA-679 / EGD-e): def (Q8Y866; by sequence model)
- Listeria welshimeri serovar 6b (strain ATCC 35897 / DSM 20650 / CCUG 15529 / CIP 8149 / NCTC 11857 / SLCC 5334 / V8): def (A0AHG3; by sequence model)
- Macrococcoides caseolyticum (strain JCSC5402) (Macrococcus caseolyticus): def (B9EB04; by sequence model)
- Malacoplasma penetrans (strain HF-2) (Mycoplasma penetrans): def (Q8EVJ8; by sequence model)
- Mannheimia succiniciproducens (strain KCTC 0769BP / MBEL55E): def (Q65QF2; by sequence model)
- Maricaulis maris (strain MCS10) (Caulobacter maris): def (Q0ASK2; by sequence model)
- Mesorhizobium japonicum (strain LMG 29417 / CECT 9101 / MAFF 303099) (Mesorhizobium loti (strain MAFF 303099)): def (Q98D52; by sequence model)
- Methylacidiphilum infernorum (isolate V4) (Methylokorus infernorum (strain V4)): def (B3DUG9; by sequence model)

Enzyme classification: EC 3.5.1.88, peptide deformylase
Gene Ontology function: GO:0042586 peptide deformylase activity
Cross-references: EcoCyc 3.5.1.88-RXN; MetaCyc 3.5.1.88-RXN; KEGG R05635
Rhea entry RHEA:24420. (part 1 of 2)
